Reaction: NADPH + O2 + Vetispiradiene <-> H+ + H2O + NADP+ + Solavetivol (SABIO-RK)

Hyoscyamus muticus: premnaspirodiene oxygenase (EC 1.14.14.151), CYP71D55 (A6YIH8). Source: Functional characterization of premnaspirodiene oxygenase, a cytochrome P450 catalyzing regio- and stereo-specific hydroxylations of diverse sesquiterpene substrates (PMID 17715131).
  - Vetispiradiene + NADPH + O2 => Solavetivol + H2O + NADP+ + H+; rate law Michaelis-Menten; recombinant; 30 °C; concentration(unknown compound) 9e-08 M, kcat/Km(Vetispiradiene) 1.5e+05 M^-1 s^-1, concentration(NADPH) 0.0024 M, Km(Vetispiradiene) 1.4e-05 ± 1.9e-06 M, concentration(Vetispiradiene) 6e-06 to 6e-05 M, kcat 2.1 ± 0.1 s^-1
  - NADPH + Vetispiradiene + O2 => Solavetivol + H2O + NADP+ + H+
  - Vetispiradiene + O2 + NADPH => Solavetivol + H+ + H2O + NADP+
  - NADPH + Vetispiradiene + O2 => NADP+ + H2O + H+ + Solavetivol
Nicotiana tabacum: premnaspirodiene oxygenase (EC 1.14.14.151), CYP71D20 (Q94FM7). Source: Functional characterization of premnaspirodiene oxygenase, a cytochrome P450 catalyzing regio- and stereo-specific hydroxylations of diverse sesquiterpene substrates (PMID 17715131).
  - Vetispiradiene + NADPH + O2 => Solavetivol + NADP+ + H+ + H2O; rate law Michaelis-Menten; recombinant; 30 °C; kcat 0.4 ± 0.02 s^-1, concentration(Vetispiradiene) 6e-06 to 6e-05 M, kcat/Km(Vetispiradiene) 4e+04 M^-1 s^-1, concentration(NADPH) 0.0024 M, concentration(unknown compound) 9e-08 M, Km(Vetispiradiene) 9.2e-06 ± 1.1e-06 M
  - NADPH + O2 + Vetispiradiene => H2O + NADP+ + H+ + Solavetivol
  - Vetispiradiene + NADPH + O2 => NADP+ + H+ + H2O + Solavetivol
  - Vetispiradiene + O2 + NADPH => Solavetivol + NADP+ + H2O + H+